2,4-dienoyl-CoA reductase [NADPH] (fadH, b3081, UniProt P42593); also called 2,4-dienoyl coenzyme A reductase

Organism: Escherichia coli K-12 MG1655
EC: 1.3.1.34
General function: Involved in catalytic activity
Specific function: Catalyzes the NADP-dependent reduction of 2,4-dienoyl- CoA to yield trans-2- enoyl-CoA

Reactions:
trans-2,3-Dehydroacyl-CoA + NADP <=> trans,trans-2,3,4,5-Tetradehydroacyl-CoA + NADPH + Hydrogen ion
trans-Delta2, cis-delta4-decadienoyl-CoA + NADPH + Hydrogen ion => (2E)-Decenoyl-CoA + NADP
Trans-2,3-didehydroacyl-CoA + NADP => trans,trans-2,3,4,5-tetradehydroacyl-CoA + NADPH

Pathways:
Collection of Reactions without pathways (PW001891)

Metabolites:
(2E)-Decenoyl-CoA; Hydrogen ion; NADP; NADPH; trans-Delta2, cis-delta4-decadienoyl-CoA

Gene Ontology:
Function: binding; catalytic activity; FMN binding; nucleotide binding; oxidoreductase activity
Process: metabolic process

References:
PMID 9278503, PMID 16738553, PMID 9346310